L-methionine biosynthesis via de novo pathway in Streptomyces avermitilis (strain ATCC 31267 / DSM 46492 / JCM 5070 / NBRC 14893 / NCIMB 12804 / NRRL 8165 / MA-4680)

Class: Amino-acid biosynthesis

Sub-pathway: L-methionine from L-homocysteine (MetE route)
Step 1 of 1: 5-methyltetrahydropteroyltriglutamate--homocysteine methyltransferase, gene metE (SAV_2046), UniProt Q82LG4, EC 2.1.1.14
  5-methyltetrahydropteroyltri-L-glutamate + L-homocysteine = tetrahydropteroyltri-L-glutamate + L-methionine [RHEA:21196]
  Cofactors: Zn(2+)
  Evidence for the pathway: by sequence model
